Kinetic measurements of one enzymatic reaction
Sus scrofa: alcohol dehydrogenase (NADP+) (EC 1.1.1.2).
  reverse direction; rate law Michaelis-Menten; Vmax 1.067e-06 mol s^-1 g^-1, concentration(NADH) 0 to 5e-05 M, Km(NADH) 6e-06 M, concentration(Succinate semialdehyde) 0.00012 M
  reverse direction; rate law Michaelis-Menten; Km(NADH) 6e-06 M, Vmax 1.067e-06 mol s^-1 g^-1, concentration(NADH) 0 to 5e-05 M, concentration(Succinate semialdehyde) 0.00012 M

Reaction: NAD+ + 4-Hydroxybutanoate <-> NADH + H+ + Succinate semialdehyde (SABIO-RK)